Reaction: H2O + 6-Phospho-beta-D-glucosyl-(1,4)-D-glucose <-> D-Glucose 6-phosphate + D-Glucose (SABIO-RK)
Pathways: Starch and sucrose metabolism
KEGG Reaction: R00839